Vit (MGI:MGI:1921449)
GO-CAM causal activity model. Organism: Mus musculus.

Annotated activities:
- Vit has glycosaminoglycan binding [PMID 18757743]
- Vit acts causally upstream of or within positive regulation of cell-substrate adhesion [PMID 18757743]
- Vit acts causally upstream of or within extracellular matrix organization [PMID 18757743]
Other statements:
- Vit (located in extracellular matrix) [PMID 18757743]
- Vit (located in interstitial matrix (part of cartilage)) [PMID 18757743]